MNXR190533: ATP-Citrate lyase

Reaction: acetyl-CoA + ADP + oxaloacetate + phosphate = citrate + ATP + CoA
Mass and charge balanced.
EC numbers: 2.3.3.8 (ATP citrate synthase); 4.1.3.6 (citrate (pro-3S)-lyase)

The same reaction in each source database:
- BiGG ACITL (ATP-Citrate lyase): Acetyl-CoA + ADP C10H12N5O10P2 + Oxaloacetate + Phosphate = ATP C10H12N5O13P3 + Citrate + Coenzyme A
- KEGG R00352 (acetyl-CoA:oxaloacetate C-acetyltransferase [(pro-S)-carboxymethyl-forming, ADP-phosphorylating]): ATP + Citrate + CoA <=> ADP + Orthophosphate + Acetyl-CoA + Oxaloacetate
- MetaCyc ATP-CITRATE-PRO-S--LYASE-RXN: oxaloacetate + acetyl-CoA + phosphate + ADP <= citrate + coenzyme A + ATP
- Rhea 21160: oxaloacetate + acetyl-CoA + ADP + phosphate = citrate + ATP + CoA
- SABIO-RK 266: ATP + Coenzyme A + Citrate = ADP + Phosphate + Acetyl-CoA + Oxaloacetate
- ModelSEED rxn00257 (acetyl-CoA:oxaloacetate C-acetyltransferase [(pro-S)-carboxymethyl-forming, ADP-phosphorylating]; (ATP-dephosphorylating); ADP-phosphorylating); ATP citrate (pro-S)-lyase; ATP citrate synthase; ATP-citrate (pro-S-)-lyase; ATP-citric lyase; ATP:citrate oxaloacetate-lyase ((pro-3S)-CH2COO- ->acetyl-CoA); ATP:citrate oxaloacetate-lyase [(pro-S)-CH2COO-->acetyl-CoA] (ATP-dephosphorylating); R00352; acetyl-CoA:oxaloacetate acetyltransferase (isomerizing; adenosine triphosphate citrate lyase; citrate cleavage enzyme; citrate-ATP lyase; citric cleavage enzyme): ATP + CoA + Citrate = ADP + Phosphate + Acetyl-CoA + Oxaloacetate
- ModelSEED rxn33091 (ATP-citrate (pro-S-)-lyase; (ATP-dephosphorylating); ADP-phosphorylating); ATP citrate (pro-S)-lyase; ATP citrate synthase; ATP-citric lyase; ATP:citrate oxaloacetate-lyase ((pro-3S)-CH2COO- ->acetyl-CoA); ATP:citrate oxaloacetate-lyase [(pro-S)-CH2COO-->acetyl-CoA] (ATP-dephosphorylating); acetyl-CoA:oxaloacetate C-acetyltransferase [(pro-S)-carboxymethyl-forming, ADP-phosphorylating]; acetyl-CoA:oxaloacetate acetyltransferase (isomerizing; adenosine triphosphate citrate lyase; citrate cleavage enzyme; citrate-ATP lyase; citric cleavage enzyme; rxn194_m): ATP + CoA + Citrate = ADP + Phosphate + Acetyl-CoA + Oxaloacetate
- ModelSEED rxn33092 (ATP-citrate (pro-S-)-lyase; (ATP-dephosphorylating); ADP-phosphorylating); ATP citrate (pro-S)-lyase; ATP citrate synthase; ATP-citric lyase; ATP:citrate oxaloacetate-lyase ((pro-3S)-CH2COO- ->acetyl-CoA); ATP:citrate oxaloacetate-lyase [(pro-S)-CH2COO-->acetyl-CoA] (ATP-dephosphorylating); acetyl-CoA:oxaloacetate C-acetyltransferase [(pro-S)-carboxymethyl-forming, ADP-phosphorylating]; acetyl-CoA:oxaloacetate acetyltransferase (isomerizing; adenosine triphosphate citrate lyase; citrate cleavage enzyme; citrate-ATP lyase; citric cleavage enzyme; rxn194_p): ATP + CoA + Citrate = ADP + Phosphate + Acetyl-CoA + Oxaloacetate
- VMH ACITL: ATP + Coenzyme A + Citrate => ADP + hydrogenphosphate + Acetyl-CoA + Oxaloacetate
